EC 1.14.13.228: jasmonic acid 12-hydroxylase (BRENDA)
Reaction: (-)-jasmonate + NADPH + H+ + O2 = trans-12-hydroxyjasmonate + NADP+ + H2O
Class: Oxidoreductases > Acting on paired donors, with incorporation or reduction of molecular oxygen > With NADH or NADPH as one donor, and incorporation of one atom of oxygen into the other donor
Synonyms: ABM
MetaCyc pathways: tuberonate glucoside biosynthesis

Patkar, R.; Benke, P.; Qu, Z.; Chen, Y.; Yang, F.; Swarup, S.; Naqvi, N. A fungal monooxygenase-derived jasmonate attenuates host innate immunity (2015), Nat. Chem. Biol., 11, 733-740.
Organisms: Pyricularia oryzae
Substrates and products: (-)-jasmonate + NADPH + H+ + O2 -> trans-12-hydroxyjasmonate + NADP+ + H2O
Function: physiological function (the reaction product 12-hydroxyjasmonate is secreted during host penetration and helps evade the defense response. Loss of Abm in Magnaporthe oryzae leads to accumulation of methyljasmonate, which induces host defense and blocks invasive growth. Exogenously added 12-hydroxyjasmonate markedly attenuates immunity induced by loss of ABM in rice)
Localisation: extracellular